Disease: IPF
Species: Mus musculus
Database: PhosphoSitePlus disease-associated sites

Proteins with increased modification (1):
- Ctnnb1 (catenin beta 1): Y654-p increased (accumulation of pY654??-catenin in myofibroblasts); PMID 19104148
